Reaction: N-Dimethyl-2-aminoethylphosphonate + Activated methyl group <-> N-Trimethyl-2-aminoethylphosphonate (SABIO-RK)